TBX4-mediated regulatory network in limb development
Multifaceted role of T-box transcription factor 4: From embryonic development to disease pathogenesis. Lin Yi, et al. Genes Dis. 2026 Mar;13(2). PMC12719651, F4

TBX4-mediated regulatory network in limb development. This figure illustrates that TBX4 is crucial for mammalian limb development during the embryonic stage. It activates FGF10 within the mesoderm and interacts with β-catenin in the Wnt pathway, driving cell proliferation and differentiation. N-cadherin, a cell adhesion molecule, regulates cell interactions, stabilizing the Tbx4-active cellular environment and maintaining limb structure integrity. HLEA may participate in early limb bud formation, collaborating with Tbx4 to promote cell cycle progression and differentiation. Transcription factors like Shox2, Hoxd10, and Hoxc11 interact with Tbx4 to regulate limb growth and anteroposterior patterning. The apical ectodermal ridge (AER) secretes factors such as Fgf8, which interacts with the Tbx4-regulated Fgf10 pathway, sustaining continuous limb growth. Overall, these interconnected signaling pathways form a complex network, with Tbx4 serving as a key node ensuring orderly limb development from bud initiation to maturation

Text mining of the figure suggests these Homo sapiens genes: PITX1, HOXD10, HOXC11, FGF8, CDH2, TBX4, FGF10, TBX5, SHOX2
